Organism: Bordetella bronchiseptica (strain ATCC BAA-588 / NCTC 13252 / RB50) (Alcaligenes bronchisepticus)

Sub-pathway: AMP from ADP
Step 1 of 1: Adenylate kinase, gene adk (BB2005), UniProt Q7WKU8, EC 2.7.4.3
  AMP + ATP = 2 ADP [RHEA:12973]
  Location: Cytoplasm
  Function: Catalyzes the reversible transfer of the terminal phosphate group between ATP and AMP. Plays an important role in cellular energy homeostasis and in adenine nucleotide metabolism.
  Evidence for the pathway: by sequence model

Sub-pathway: AMP from adenine
Step 1 of 1: Adenine phosphoribosyltransferase, gene apt (BB4493), UniProt Q7WEY7, EC 2.4.2.7
  AMP + diphosphate = 5-phospho-alpha-D-ribose 1-diphosphate + adenine [RHEA:16609]
  Location: Cytoplasm
  Evidence for the pathway: by sequence model

Pathway: AMP biosynthesis via salvage pathway (purine metabolism) in Bordetella bronchiseptica (strain ATCC BAA-588 / NCTC 13252 / RB50) (Alcaligenes bronchisepticus).
